SEED subsystem: Carotenoids

Carotenoids, derivatives of retinol, are widely present in nature, in bacteria, archaea and plants. The first several steps of carotenoid biosynthesis are conserved. However there are differences in structure due to the length, saturation and oxidation state of carotenoids as well as in their cellular function. In this SS we combined different pathways of carotenoid biosynthesis. Some of them are well known (as one in cyanobacteria), but the others are not completely understood (as carotenoid biosynthetic pathway in Staphylococci)